AH 23848
Mus musculus, Comparative Toxicogenomics Database, MeSH C046926

Interactions in context:
- AH 23848 inhibits the reaction [7,8-Dihydro-7,8-dihydroxybenzo(a)pyrene 9,10-oxide results in increased cleavage of CASP3 protein] (PMID 32115946)

Effects on cell and tissue processes:
- AH 23848 inhibits the reaction [7,8-Dihydro-7,8-dihydroxybenzo(a)pyrene 9,10-oxide results in increased neuron apoptotic process], in Cerebral Cortex, Neurons, Cells, Cultured (PMID 32115946)
- AH 23848 inhibits the reaction [Benzo(a)pyrene results in increased neuron apoptotic process], in Cerebral Cortex, Neurons (PMID 32115946)
